Disease: Idiopathic interstitial pneumonias
KEGG disease H01716
Category: Respiratory system disease

Idiopathic interstitial pneumonias (IIP) are a heterogeneous subset of interstitial lung diseases, characterized by unknown aetiology. Despite the varied nature of IIPs, the common histological feature is distortion of lung interstitium by highly variable combinations of inflammation and fibrosis. Patients experience common symptoms related to their chronic lung disease. Dyspnoea, cough, fatigue and depression contribute substantially to morbidity and are often difficult to manage. It has been reported that pulmonary rehabilitation plays a central role in symptom management and has beneficial effects. According to the current American thoracic society/European respiratory society (ATS/ERS), IIPs are categorised as major IIPs, rare IIPs and unclassifiable IIPs. There are six major IIPs, namely, idiopathic pulmonary fibrosis (IPF), nonspecific interstitial pneumonia (NSIP), respiratory bronchiolitis-interstitial lung disease (RB-ILD), desquamative interstitial pneumonia (DIP), cryptogenic organizing pneumonia (COP), and acute interstitial pneumonia (AIP). And they are divided into three major groups; chronic fibrosing IIP (IPF, NSIP), smoking-related IIP (RB-ILD, DIP), and acute/ subacute IIP (COP, AIP). The rare IIPs include idiopathic lymphoid interstitial pneumonia (LIP) and idiopathic pleuroparenchymal fibroelastosis. IPF accounts for the majority of IIP. It is considered to be lethal because prognosis is very poor and far worse than other types of IIP. An early and accurate diagnosis of IPF is critical.

Classification:
Human diseases in ICD-11 classification > 12 Diseases of the respiratory system > Respiratory diseases principally affecting the lung interstitium > CB03  Idiopathic interstitial pneumonitis

Comment:
See also H01299 Idiopathic pulmonary fibrosis.

Cross-references:
ICD-11: CB03
ICD-10: J84
MeSH: D054988

References:
Travis WD et al. An official American Thoracic Society/European Respiratory Society statement: Update of the international multidisciplinary classification of the idiopathic interstitial pneumonias. Am J Respir Crit Care Med 188:733-48 (2013) doi:10.1164/rccm.201308-1483ST
Antoniou KM et al. Interstitial lung disease. Eur Respir Rev 23:40-54 (2014) doi:10.1183/09059180.00009113
Neurohr C and Behr J. Changes in the current classification of IIP: A critical review. Respirology 20:699-704 (2015) doi:10.1111/resp.12553
Hashisako M and Fukuoka J. Pathology of Idiopathic Interstitial Pneumonias. Clin Med Insights Circ Respir Pulm Med 9:123-33 (2015) doi:10.4137/CCRPM.S23320
Garibaldi BT and Danoff SK. Symptom-based management of the idiopathic interstitial pneumonia. Respirology 21:1357-1365 (2016) doi:10.1111/resp.12649
